Caption: Role of TNAP in the extracellular pyrophosphate metabolism. ATP is released by cells via exocytotic mechanisms and through multiple types of membrane channels. Ectonucleotide pyrophosphatase phosphodiesterase (eNPP) hydrolyzes ATP, releasing pyrophosphate (PPi) and adenosine-5’-monophosphate (AMP). PPi is degraded to phosphate (Pi) by tissue non-specific alkaline phosphatase (TNAP). AMP is degraded to adenosine (Ado) and Pi via ecto-5´nucleotidase (5NT). Ado and Pi are recovered from the extracellular space by equilibrative nucleoside transporter 1 (ENT1) and sodium phosphate transporter (NaPi), respectively. ATP is generated in the mitochondria or through another metabolic pathway.
Paper: Tissue Non-Specific Alkaline Phosphatase and Vascular Calcification: A Potential Therapeutic Target. Daniel Azpiazu, et al. Curr Cardiol Rev. 2019 May;15(2):91-95. PMC6520574, F2
Pathway figure: Role of TNAP in the extracellular pyrophosphate metabolism
